1,6-anhydro-N-acetylmuramate degradation in Escherichia coli (strain SMS-3-5 / SECEC)

Class: Amino-sugar metabolism

Member: Anhydro-N-acetylmuramic acid kinase, gene anmK (EcSMS35_1559), UniProt B1LEP6, EC 2.7.1.170
  1,6-anhydro-N-acetyl-beta-muramate + ATP + H2O = N-acetyl-D-muramate 6-phosphate + ADP + H(+) [RHEA:24952]
  Evidence for the pathway: by sequence model
Member: N-acetylmuramic acid 6-phosphate etherase, gene murQ (EcSMS35_2583), UniProt B1LMM2, EC 4.2.1.126
  N-acetyl-D-muramate 6-phosphate + H2O = N-acetyl-D-glucosamine 6-phosphate + (R)-lactate [RHEA:26410]
  Function: Specifically catalyzes the cleavage of the D-lactyl ether substituent of MurNAc 6-phosphate, producing GlcNAc 6-phosphate and D-lactate. Together with AnmK, is also required for the utilization of anhydro-N-acetylmuramic acid (anhMurNAc) either imported from the medium or derived from its own cell wall murein, and thus plays a role in cell wall recycling.
  Evidence for the pathway: by sequence model
